Particulate Matter
Drosophila melanogaster, Comparative Toxicogenomics Database, MeSH D052638

Particulate Matter results in increased expression of mRNA:
- Drs, egr, hid, Ilp2, Ilp5, Pvf1, rpr, Socs36E, upd3 (PMID 28069988)

Effects on cell and tissue processes:
- Particulate Matter affects determination of adult lifespan (PMID 28069988)
- Particulate Matter affects glucose homeostasis, in Hemolymph (PMID 28069988)
